Compound: Chrysin
KEGG compound C10028
Also called: 5,7-Dihydroxyflavone

[Properties]
- Formula: C15H10O4
- Exact mass: 254.0579
- Mol weight: 254.24

[Reactions]
- Pinocembrin + 2-Oxoglutarate + Oxygen <=> Chrysin + Succinate + CO2 + H2O (R08081, EC 1.14.20.5)

[Pathways]
- Flavonoid biosynthesis (map00941)

[Classification]
- Lipids > PK  Polyketides > PK12 Flavonoids > PK1211 Flavones and Flavonols
- Phytochemical compounds > Flavonoids > Flavonoids > Flavones
- Dietary phytochemicals [br08012.html] > Flavonoids

[Cross-references]
- CAS: 480-40-0
- PubChem: 12214
- ChEBI: 75095
- LIPIDMAPS: LMPK12110189
- KNApSAcK: C00003794
- PDB-CCD: 57D[PDBj]
- J-GLOBAL: J1.544J
